Sphingolipid metabolic pathway
Sphingomyelin Breakdown in T Cells: Role of Membrane Compartmentalization in T Cell Signaling and Interference by a Pathogen. Elita Avota, et al. Front Cell Dev Biol. 2019;7:152. PMC6700246, FIGURE 1

The sphingolipid metabolic pathway. De novo synthesis of endoplasmatic reticulum (ER) ceramide is initiated (entry) by serine palmitoyl transferase (SPT)-driven condensation of serine and palmitoyl-CoA, and further downstream activity of ceramide synthases (CerS1-6; giving rise to ceramides of different chain lengths) and desaturase (DES). Ceramide is reversibly converted into (1) sphingomyelin by sphingomyelin synthase 1 or 2 (SMS1/2) [reversed by acid (ASM), neutral (NSM, isoforms 1–3), or alkaline sphingomyelinases (alkSM)], (2) galactosylceramide [by galactosyltransferase (CGT) (reversed by galactosylceramidase (GALC))], (3) C1P by ceramide kinase (CK) [reversed by ceramide-1-phosphatase (CP)], (4) glucosylceramide by glucosylceramide synthase (GCS) [reversed by glucocerebrosidase (GBa)], or (5) sphingosine by acid or neutral ceramidase (AC, NC) (reversed by ceramide synthase, CerS). By phosphorylation, sphingosine kinases (SK1/2) generate S1P from sphingosine (reversed by S1P phosphatase, S1PP). S1P is irreversibly degraded into hexadecenal and ethanolamine by the activity of the S1P lyase (SPL) (exit of the sphingolipid metabolic pathway). Enzymes involved are marked in blue, and bioactive sphingolipids are highlighted in green.

Candidate Homo sapiens genes, from OCR of the figure and alias matching: ACY1, CERS4, CERS6, CERS2, CERS5, CERS1, CERS3, PC, DES, GALC
